ERAD pathway in yeast

Organism: Plasmodium falciparum 3D7
Source: Malaria Parasite Metabolic Pathways (MPMP)

Proteins in the map:
- Cdc48 (EC 3.6.4.6): PF3D7_0711000 (AAA family ATPase, CDC48 subfamily)
- Cue1: PF3D7_0203000 (repetitive organellar protein, putative)
- Der1: PF3D7_0314300 (DER1-like protein); PF3D7_1032500 (DER1-like protein, putative); PF3D7_1452300 (DER1-like protein)
- Dsk2: PF3D7_1113400 (ubiquitin domain-containing protein DSK2, putative)
- Gls1/2: PF3D7_0212400 (conserved Plasmodium membrane protein, unknown function)
- Hrd1 (EC 6.3.2.19): PF3D7_1422500 (ERAD-associated E3 ubiquitin-protein ligase HRD1)
- Hrd3 (EC 6.3.2.19): PF3D7_0313100 (ubiquitin-protein ligase, putative); PF3D7_1448400 (ubiquitin-protein ligase, putative)
- Kar2: PF3D7_0831700 (PfHsp70-x)
- Npl4: PF3D7_0507700 (nuclear protein localization protein 4, putative)
- Rad23: PF3D7_1011700 (DNA repair protein RAD23, putative)
- Ssa1: PF3D7_0831700 (PfHsp70-x)
- Ubc6 (EC 2.3.2.23): PF3D7_1356300 (ubiquitin-conjugating enzyme E2, putative)
- Ubc7 (EC 2.3.2.23): PF3D7_1203900 (ubiquitin-conjugating enzyme E2)
- Ufd1: PF3D7_0524800 (ubiquitin fusion degradation protein 1, putative); PF3D7_0916500 (ubiquitin fusion degradation protein 1); PF3D7_1418000 (ubiquitin fusion degradation protein UFD1, putative)
- Usa1: PF3D7_0922100 (ubiquitin-like protein, putative)
- Ydj1: PF3D7_1437900 (HSP40, subfamily A)
- Yos9: PF3D7_1208800 (zinc finger protein, putative)

Category: Genetic Information Processing > Translation
